Text mining of the figure suggests these Homo sapiens genes: LAT, BCR, SYK, CD19, MAX, DAO, APIP, PTEN, DAP, PAG1, BAD, RXRA, AR, GAL, CAD, RBL2, MYB, CYC1

Caption: KEGG analysis for the main signaling pathway. This figure presents a representative, the significantly signaling pathway associated with co‐expressed genes of MIR31HG: Rap1 signaling pathway (A) and PI3K‐Akt signaling pathway (B)
Paper: Long non‐coding RNA MIR31HG as a prognostic predictor for malignant cancers: A meta‐ and bioinformatics analysis. Yuanfeng Wei, et al. J Clin Lab Anal. 2022 Jan;36(1):e24082. PMC8761471, F14
Pathway figure: Long non‐coding RNA MIR31HG as a prognostic predictor for malignant cancers: A meta‐ and bioinformatics analysis
